YPR158W-B (SGD:S000007364)
Organism: Saccharomyces cerevisiae S288C
Type: Gene Ontology causal activity model

Annotated activities:
- YPR158W-B has DNA-directed DNA polymerase activity [PMID 9582191]
- YPR158W-B has RNA binding [PMID 9582191]
- YPR158W-B has RNA nuclease activity [PMID 9582191]
- YPR158W-B has RNA-directed DNA polymerase activity [PMID 9582191]
- YPR158W-B acts in retrotransposition [PMID 9582191]
- YPR158W-B has peptidase activity [PMID 9582191]
- YPR158W-B has zinc ion binding [PMID 30358795]
Other statements:
- YPR158W-B (located in nucleus) [PMID 9448009]
- YPR158W-B (located in retrotransposon nucleocapsid) [PMID 9582191]